Regulator: IFNGR2/INFGR1
Type: complex
Organism: Homo sapiens
Identifier: SIGNOR-C142
Members: IFNGR1, IFNGR2

Targets:
- IFNGR2/INFGR1 (complex) up-regulates the activity of JAK2 by binding. PMID 23898330
- IFNGR2/INFGR1 (complex) up-regulates the activity of STAT1 by binding. PMID 23898330